TAF5L (TATA-box binding protein associated factor 5 like)
Homo sapiens, CollecTRI2

Regulator class: transcription cofactor
Content: signed links from curated resources and from text mining of abstracts (ExTRI2); counts in brackets are statements of an increase or a decrease

Activated targets (2):
- MYC (MYC proto-oncogene, bHLH transcription factor): ExTRI2 (2 up, 0 down); PMID 31005419
- POU5F1 (POU class 5 homeobox 1): ExTRI2; PMID 31005419
